Processing of Airborne Green Leaf Volatiles for Their Glycosylation in the Exposed Plants
Processing of Airborne Green Leaf Volatiles for Their Glycosylation in the Exposed Plants. Koichi Sugimoto, et al. Front Plant Sci. 2021;12:721572. PMC8636985, F1

Biosynthetic pathway of green leaf volatiles (GLVs). GLVs are fatty acid-derived volatiles. Linolenic acid (LNA) and linoleic acid (LA) are oxidized by lipoxygenases (LOX) to form 13-hydroperoxy octadecatrienoic acid (HPOT) and 13-hydroperoxy octadecadienoic acid (HPOD), respectively, and subsequently cleaved by hydroperoxide lyase (HPL) to form green leaf aldehydes, (Z)-3-hexenal (Z3HAL), and n-hexanal (nHAL), respectively. Z3HAL could be converted into (E)-2-hexenal (E2HAL) by Z3:E2-hexenal isomerase (HI). Three forms of green leaf aldehydes [Z3HAL (green), E2HAL (blue), and nHAL (orange)] are reduced by cinnamaldehyde and hexenal reductase (CHR) to form green leaf alcohols [(Z)-3-hexenol (Z3HOL), (E)-2-hexenol (E2HOL), and n-hexanol (nHOL), respectively]. The green leaf alcohols are subsequently acylated by acetyl CoA:(Z)-3-hexen-1-ol acetyltransferase (CHAT) to form (Z)-3-hexenyl acetate (Z3HAC), (E)-2-hexenyl acetate (E2HAC), and n-hexyl acetate (nHAC) with acetyl CoA as an acyl donor.
